Pip4k2b (MGI:MGI:1934234)
Organism: Mus musculus
Type: Gene Ontology causal activity model

Annotated activities:
- Pip4k2b has 1-phosphatidylinositol-4-phosphate 5-kinase activity [sequence orthology: PMID 9038203]
- Pip4k2b acts causally upstream of or within phosphatidylinositol metabolic process [direct assay: PMID 9038203]
- Pip4k2b has protein binding [physical interaction: PMID 9038203]